Pathway: coenzyme A biosynthesis
Organism: Ligilactobacillus salivarius (strain UCC118) (Lactobacillus salivarius)

Class: Cofactor biosynthesis

Sub-pathway: CoA from (R)-pantothenate
Step 1 of 5: Pantothenate kinase, gene coaA (LSL_1538), UniProt Q1WRY7, EC 2.7.1.33
  (R)-pantothenate + ATP = (R)-4'-phosphopantothenate + ADP + H(+) [RHEA:16373]
  Location: Cytoplasm
  Evidence for the pathway: by sequence model
